benzamil
Mus musculus, Comparative Toxicogenomics Database, MeSH C013407

Interactions in context:
- benzamil inhibits the reaction [[lipopolysaccharide, E coli O55-B5 co-treated with IFNG protein] results in increased secretion of IL12B protein] (PMID 11420121)
- 1,2-bis(2-aminophenoxy)ethane N,N,N',N'-tetraacetic acid acetoxymethyl ester inhibits the reaction [resiniferatoxin inhibits the reaction [[Sodium Chloride co-treated with benzamil] results in increased activity of TRPV1 protein]] (PMID 19553475)
- 1,2-bis(2-aminophenoxy)ethane N,N,N',N'-tetraacetic acid acetoxymethyl ester promotes the reaction [resiniferatoxin promotes the reaction [[Sodium Chloride co-treated with benzamil] results in increased activity of TRPV1 protein]] (PMID 19553475)
- Calcium Chloride inhibits the reaction [resiniferatoxin affects the reaction [[Sodium Chloride co-treated with benzamil] results in increased activity of TRPV1 protein]] (PMID 19553475)
- Ionomycin promotes the reaction [Calcium Chloride inhibits the reaction [resiniferatoxin affects the reaction [[Sodium Chloride co-treated with benzamil] results in increased activity of TRPV1 protein]]] (PMID 19553475)
- resiniferatoxin inhibits the reaction [[Sodium Chloride co-treated with benzamil] results in increased activity of TRPV1 protein] (PMID 19553475)
- resiniferatoxin promotes the reaction [[Sodium Chloride co-treated with benzamil] results in increased activity of TRPV1 protein] (PMID 19553475)
- [Sodium Chloride co-treated with benzamil] results in increased activity of TRPV1 protein (PMID 19553475)
